Regulon: MetR regulon
Organism: Chromobacterium violaceum ATCC 12472
Source: RegPrecise 3
Regulator type: Transcription factor
Regulation mode: repressor (activator)
Size: 2 genes in 2 operons
Method: comparative genomics reconstruction; positions are relative to the first gene's start codon
Biological process: Methionine biosynthesis
Effector: Homocysteine
Regulator family: LysR
Regulator locus tag: CV3603
Regulog: MetR - Various betaproteobacteria

Regulated operons:
- metE. Site: ATGAGTTTGAATCAT at -67 (score 4.8). Genes: metE (CV3604): 5-methyltetrahydropteroyltriglutamate--homocysteine methyltransferase (EC 2.1.1.14).
- metR. Site: ATGATTCAAACTCAT at -47 (score 4.8). Genes: metR (CV3603): Homocysteine-responsive transcriptional regulator of methionine metabolism, LysR family.
